Pathway figure: This figure depicts how autophagy is activated in response to nutrient deprivation, playing a pivotal role in promoting cell survival and inhibiting apoptosis
Paper: Mechanisms of drug resistance in nutrient-depleted colorectal cancer cells: insights into lysosomal and mitochondrial drug sequestration. Serra Gülse Köse, et al. Biol Open. 2024 Oct 15;13(10). PMC11554266, F4
Text mining of the figure suggests these Homo sapiens genes: PRKAA1, PRKAA2, PRKAB1, PRKAB2, PRKAG1, PRKAG2, PRKAG3, MTOR, RPTOR, BCL2, BECN1, TP53, TP63, TP73, CASP1, CASP2, CASP4, CASP5, CASP6, CASP8, CASP9, CASP10, CASP12, CASP14, CASP3, CASP7

Caption: This figure depicts how autophagy is activated in response to nutrient deprivation, playing a pivotal role in promoting cell survival and inhibiting apoptosis. Under nutrient stress, autophagy is initiated through AMPK activation and mTORC1 inhibition. Once autophagy is induced, it supports cell survival by enhancing amino acid release and stimulating the pentose phosphate pathway, which sustains metabolic processes. At the same time, autophagy suppresses apoptosis by reducing p53 activity and degrading active caspase 8, a key component of the mitochondrial apoptosis pathway. Beclin1, a core autophagy protein, is essential in initiating and regulating the autophagic process by interacting with various proteins to promote autophagosome formation. The disruption of the Beclin1-Bcl-2 complex further enhances autophagy, contributing to cell survival, particularly in CRC cells. This regulation allows cancer cells to evade apoptosis, leading to tumor progression and increased resistance to therapies. The figure was generated by using BioRender.com. PPP, pentose phosphate pathway
